RHEA:14305: proline--tRNA ligase (part 1 of 3)

Enzyme classification: EC 6.1.1.15, proline--tRNA ligase
Equation: tRNA(Pro) + L-proline + ATP = L-prolyl-tRNA(Pro) + AMP + diphosphate
Left side:
- tRNA(Pro): GENERIC:9702; reactive part AMP 3'-end residue (CHEBI:78442)
- L-proline [L-proline zwitterion]: CHEBI:60039; formula C5H9NO2, charge 0; SMILES O=C([O-])[C@@H]1CCC[NH2+]1
- ATP [ATP(4−)]: CHEBI:30616; formula C10H12N5O13P3, charge -4; SMILES Nc1ncnc2c1ncn2[C@@H]1O[C@H](COP(=O)([O-])OP(=O)([O-])OP(=O)([O-])[O-])[C@@H](O)[C@H]1O
Right side:
- L-prolyl-tRNA(Pro): GENERIC:9700; reactive part 3'-(L-prolyl)adenylyl group (CHEBI:78532)
- AMP [adenosine 5'-monophosphate(2−)]: CHEBI:456215; formula C10H12N5O7P, charge -2; SMILES Nc1ncnc2c1ncn2[C@@H]1O[C@H](COP(=O)([O-])[O-])[C@@H](O)[C@H]1O
- diphosphate [diphosphate(3−)]: CHEBI:33019; formula HO7P2, charge -3; SMILES O=P([O-])([O-])OP(=O)([O-])O
Reaction SMILES (left to right): *P(=O)([O-])OC[C@H]1O[C@@H](N2C=NC3=C(N)N=CN=C32)[C@H](O)[C@@H]1O.O=C([O-])[C@@H]1CCC[NH2+]1.NC1=NC=NC2=C1N=CN2[C@@H]1O[C@H](COP(=O)([O-])OP(=O)([O-])OP(=O)([O-])[O-])[C@@H](O)[C@H]1O>>*P(=O)([O-])OC[C@H]1O[C@@H](N2C=NC3=C2N=CN=C3N)[C@H](O)[C@@H]1OC(=O)[C@@H]1CCC[NH2+]1.NC1=NC=NC2=C1N=CN2[C@@H]1O[C@H](COP(=O)([O-])[O-])[C@@H](O)[C@H]1O.O=P([O-])([O-])OP(=O)([O-])O
Status: approved, chemically balanced.
Gene Ontology function: GO:0004827 proline-tRNA ligase activity
Cross-references: EcoCyc PROLINE--TRNA-LIGASE-RXN; MetaCyc PROLINE--TRNA-LIGASE-RXN; KEGG R03661

Enzymes curated in Swiss-Prot (839 proteins, 824 organisms):
- Drosophila melanogaster (Fruit fly): GluProRS, Bifunctional glutamate/proline--tRNA ligase (P28668; physiological direction left-to-right; experimental; PMID:1756734)
- Homo sapiens (Human): EPRS1, Bifunctional glutamate/proline--tRNA ligase (P07814; physiological direction left-to-right; experimental; PMID:23263184, PMID:24100331, PMID:29576217, PMID:37212275); PARS2, Probable proline--tRNA ligase, mitochondrial (Q7L3T8; curator inference; PMID:15779907)
- Methanothermobacter thermautotrophicus (strain ATCC 29096 / DSM 1053 / JCM 10044 / NBRC 100330 / Delta H) (Methanobacterium thermoautotrophicum): proS, Proline--tRNA ligase (O26708; experimental; PMID:12130657)
- Plasmodium falciparum (isolate 3D7): proRS, Proline--tRNA ligase (Q8I5R7; experimental; PMID:25817387, PMID:27798837)
- Thermus thermophilus (strain ATCC 27634 / DSM 579 / HB8): proS, Proline--tRNA ligase (Q5SM28; experimental; PMID:12013438, PMID:12130657)
- Acaryochloris marina (strain MBIC 11017): proS, Proline--tRNA ligase (B0C230; by sequence model)
- Acetivibrio thermocellus (strain ATCC 27405 / DSM 1237 / JCM 9322 / NBRC 103400 / NCIMB 10682 / NRRL B-4536 / VPI 7372) (Clostridium thermocellum): proS, Proline--tRNA ligase (A3DJL6; by sequence model)
- Acetoanaerobium sticklandii (strain ATCC 12662 / DSM 519 / JCM 1433 / CCUG 9281 / NCIMB 10654 / HF) (Clostridium sticklandii): proS, Proline--tRNA ligase (Q9L4Q8)
- Acidiphilium cryptum (strain JF-5): proS, Proline--tRNA ligase (A5FX26; by sequence model)
- Acidithiobacillus ferrooxidans (strain ATCC 23270 / DSM 14882 / CIP 104768 / NCIMB 8455) (Ferrobacillus ferrooxidans (strain ATCC 23270)): proS, Proline--tRNA ligase (B7J4Y9; by sequence model)
- Acidithiobacillus ferrooxidans (strain ATCC 53993 / BNL-5-31) (Leptospirillum ferrooxidans (ATCC 53993)): proS, Proline--tRNA ligase (B5EKH7; by sequence model)
- Acidobacterium capsulatum (strain ATCC 51196 / DSM 11244 / BCRC 80197 / JCM 7670 / NBRC 15755 / NCIMB 13165 / 161): proS, Proline--tRNA ligase (C1F3P3; by sequence model)
- Acidothermus cellulolyticus (strain ATCC 43068 / DSM 8971 / 11B): proS, Proline--tRNA ligase (A0LV31; by sequence model)
- Acidovorax ebreus (strain TPSY) (Diaphorobacter sp. (strain TPSY)): proS, Proline--tRNA ligase (B9ME00; by sequence model)
- Acidovorax sp. (strain JS42): proS, Proline--tRNA ligase (A1W4B3; by sequence model)
- Acinetobacter baumannii (strain AB0057): proS, Proline--tRNA ligase (B7I854; by sequence model)
- Acinetobacter baumannii (strain AB307-0294): proS, Proline--tRNA ligase (B7GWV6; by sequence model)
- Acinetobacter baumannii (strain ACICU): proS, Proline--tRNA ligase (B2HY33; by sequence model)
- Acinetobacter baumannii (strain ATCC 17978 / DSM 105126 / CIP 53.77 / LMG 1025 / NCDC KC755 / 5377): proS, Proline--tRNA ligase (A3M8I1; by sequence model)
- Acinetobacter baumannii (strain AYE): proS, Proline--tRNA ligase (B0V4Y6; by sequence model)
- Acinetobacter baumannii (strain SDF): proS, Proline--tRNA ligase (B0VRW9; by sequence model)
- Acinetobacter baylyi (strain ATCC 33305 / BD413 / ADP1): proS, Proline--tRNA ligase (Q6FE23; by sequence model)
- Actinobacillus pleuropneumoniae serotype 3 (strain JL03): proS, Proline--tRNA ligase (B0BT03; by sequence model)
- Actinobacillus pleuropneumoniae serotype 5b (strain L20): proS, Proline--tRNA ligase (A3N3C6; by sequence model)
- Actinobacillus pleuropneumoniae serotype 7 (strain AP76): proS, Proline--tRNA ligase (B3GZ82; by sequence model)
- Actinobacillus succinogenes (strain ATCC 55618 / DSM 22257 / CCUG 43843 / 130Z): proS, Proline--tRNA ligase (A6VKR5; by sequence model)
- Aeromonas hydrophila subsp. hydrophila (strain ATCC 7966 / DSM 30187 / BCRC 13018 / CCUG 14551 / JCM 1027 / KCTC 2358 / NCIMB 9240 / NCTC 8049): proS, Proline--tRNA ligase (A0KPA5; by sequence model)
- Aeromonas salmonicida (strain A449): proS, Proline--tRNA ligase (A4SJ23; by sequence model)
- Aeropyrum pernix (strain ATCC 700893 / DSM 11879 / JCM 9820 / NBRC 100138 / K1): proS, Proline--tRNA ligase (Q9Y9G0; by sequence model)
- Afipia carboxidovorans (strain ATCC 49405 / DSM 1227 / KCTC 32145 / OM5) (Oligotropha carboxidovorans): proS, Proline--tRNA ligase (B6JH58; by sequence model)
- Agathobacter rectalis (strain ATCC 33656 / DSM 3377 / JCM 17463 / KCTC 5835 / VPI 0990) (Eubacterium rectale): proS, Proline--tRNA ligase (C4ZC24; by sequence model)
- Agrobacterium fabrum (strain C58 / ATCC 33970) (Agrobacterium tumefaciens (strain C58)): proS, Proline--tRNA ligase (Q8UFV9; by sequence model)
- Akkermansia muciniphila (strain ATCC BAA-835 / DSM 22959 / JCM 33894 / BCRC 81048 / CCUG 64013 / CIP 107961 / Muc): proS, Proline--tRNA ligase (B2UL92; by sequence model)
- Albidiferax ferrireducens (strain ATCC BAA-621 / DSM 15236 / T118) (Rhodoferax ferrireducens): proS, Proline--tRNA ligase (Q21YZ5; by sequence model)
- Alcanivorax borkumensis (strain ATCC 700651 / DSM 11573 / NCIMB 13689 / SK2): proS, Proline--tRNA ligase (Q0VRL1; by sequence model)
- Aliarcobacter butzleri (strain RM4018) (Arcobacter butzleri): proS, Proline--tRNA ligase (A8ERT9; by sequence model)
- Aliivibrio fischeri (strain ATCC 700601 / ES114) (Vibrio fischeri): proS, Proline--tRNA ligase (Q5E719; by sequence model)
- Aliivibrio fischeri (strain MJ11) (Vibrio fischeri): proS, Proline--tRNA ligase (B5FBD6; by sequence model)
- Aliivibrio salmonicida (strain LFI1238) (Vibrio salmonicida (strain LFI1238)): proS, Proline--tRNA ligase (B6EHZ8; by sequence model)
- Alkalilimnicola ehrlichii (strain ATCC BAA-1101 / DSM 17681 / MLHE-1): proS, Proline--tRNA ligase (Q0AB94; by sequence model)
- Alkaliphilus metalliredigens (strain QYMF): proS, Proline--tRNA ligase (A6TL31; by sequence model)
- Alkaliphilus oremlandii (strain OhILAs) (Clostridium oremlandii (strain OhILAs)): proS, Proline--tRNA ligase (A8MLB3; by sequence model)
- Alteromonas mediterranea (strain DSM 17117 / CIP 110805 / LMG 28347 / Deep ecotype): proS, Proline--tRNA ligase (B4RV73; by sequence model)
- Amoebophilus asiaticus (strain 5a2): proS, Proline--tRNA ligase (B3ER64; by sequence model)
- Anaeromyxobacter dehalogenans (strain 2CP-C): proS1, Proline--tRNA ligase 1 (Q2IGK6; by sequence model); proS2, Proline--tRNA ligase 2 (Q2ILX2; by sequence model)
- Anaeromyxobacter dehalogenans (strain ATCC BAA-258 / DSM 21875 / 2CP-1): proS, Proline--tRNA ligase (B8J9M0; by sequence model)
- Anaeromyxobacter sp. (strain Fw109-5): proS, Proline--tRNA ligase (A7H7J7; by sequence model)
- Anaeromyxobacter sp. (strain K): proS, Proline--tRNA ligase (B4UGI0; by sequence model)
- Anaplasma marginale (strain St. Maries): proS, Proline--tRNA ligase (Q5PAZ5; by sequence model)
- Anaplasma phagocytophilum (strain HZ): proS, Proline--tRNA ligase (Q2GK70; by sequence model)
- Aquifex aeolicus (strain VF5): proS, Proline--tRNA ligase (O66690)
- Arabidopsis thaliana (Mouse-ear cress): OVA6, Proline--tRNA ligase, chloroplastic/mitochondrial (Q9FYR6; curator inference); At3g62120, Proline--tRNA ligase, cytoplasmic (Q9M1R2; curator inference)
- Archaeoglobus fulgidus (strain ATCC 49558 / DSM 4304 / JCM 9628 / NBRC 100126 / VC-16): proS, Proline--tRNA ligase (O28664; by sequence model)
- Aromatoleum aromaticum (strain DSM 19018 / LMG 30748 / EbN1) (Azoarcus sp. (strain EbN1)): proS, Proline--tRNA ligase (Q5P7T1; by sequence model)
- Arthrobacter sp. (strain FB24): proS, Proline--tRNA ligase (A0JUT1; by sequence model)
- Aster yellows witches'-broom phytoplasma (strain AYWB): proS, Proline--tRNA ligase (Q2NJ01; by sequence model)
- Azoarcus olearius: proS, Proline--tRNA ligase (A1K976; by sequence model)
- Azobacteroides pseudotrichonymphae genomovar. CFP2: proS, Proline--tRNA ligase (B6YQ92; by sequence model)
- Azorhizobium caulinodans (strain ATCC 43989 / DSM 5975 / JCM 20966 / LMG 6465 / NBRC 14845 / NCIMB 13405 / ORS 571): proS, Proline--tRNA ligase (A8I438; by sequence model)
- Azotobacter vinelandii (strain DJ / ATCC BAA-1303): proS, Proline--tRNA ligase (C1DRG4; by sequence model)
- Bacillus anthracis: proS1, Proline--tRNA ligase 1 (Q81WL6; by sequence model); proS2, Proline--tRNA ligase 2 (Q81Z76; by sequence model)
- Bacillus anthracis (strain A0248): proS, Proline--tRNA ligase (C3P5M1; by sequence model)
- Bacillus anthracis (strain CDC 684 / NRRL 3495): proS, Proline--tRNA ligase (C3L7A8; by sequence model)
- Bacillus cereus (strain 03BB102): proS, Proline--tRNA ligase (C1EP43; by sequence model)
- Bacillus cereus (strain AH187): proS, Proline--tRNA ligase (B7HLF2; by sequence model)
- Bacillus cereus (strain AH820): proS, Proline--tRNA ligase (B7JJ97; by sequence model)
- Bacillus cereus (strain ATCC 10987 / NRS 248): proS1, Proline--tRNA ligase 1 (Q732Q0; by sequence model); proS2, Proline--tRNA ligase 2 (Q73E50; by sequence model)
- Bacillus cereus (strain ATCC 14579 / DSM 31 / CCUG 7414 / JCM 2152 / NBRC 15305 / NCIMB 9373 / NCTC 2599 / NRRL B-3711): proS1, Proline--tRNA ligase 1 (Q819Y4; by sequence model); proS2, Proline--tRNA ligase 2 (Q81IE9; by sequence model)
- Bacillus cereus (strain B4264): proS, Proline--tRNA ligase (B7HDU2; by sequence model)
- Bacillus cereus (strain G9842): proS, Proline--tRNA ligase (B7IUH7; by sequence model)
- Bacillus cereus (strain Q1): proS, Proline--tRNA ligase (B9IVA8; by sequence model)
- Bacillus cereus (strain ZK / E33L): proS1, Proline--tRNA ligase 1 (Q636K7; by sequence model); proS2, Proline--tRNA ligase 2 (Q63GI2; by sequence model)
- Bacillus cytotoxicus (strain DSM 22905 / CIP 110041 / 391-98 / NVH 391-98): proS, Proline--tRNA ligase (A7GRE9; by sequence model)
- Bacillus licheniformis (strain ATCC 14580 / DSM 13 / JCM 2505 / CCUG 7422 / NBRC 12200 / NCIMB 9375 / NCTC 10341 / NRRL NRS-1264 / Gibson 46): proS, Proline--tRNA ligase (Q65JJ1; by sequence model)
- Bacillus mycoides (strain KBAB4) (Bacillus weihenstephanensis): proS, Proline--tRNA ligase (A9VT57; by sequence model)
- Bacillus pumilus (strain SAFR-032): proS, Proline--tRNA ligase (A8FDC1; by sequence model)
- Bacillus subtilis (strain 168): proS, Proline--tRNA ligase (O31755; by sequence model)
- Bacillus thuringiensis (strain Al Hakam): proS2, Proline--tRNA ligase 2 (A0R9A0; by sequence model); proS1, Proline--tRNA ligase 1 (A0RHJ2; by sequence model)
- Bacillus thuringiensis subsp. konkukian (strain 97-27): proS1, Proline--tRNA ligase 1 (Q6HEZ6; by sequence model); proS2, Proline--tRNA ligase 2 (Q6HNZ7; by sequence model)
- Bacillus velezensis (strain DSM 23117 / BGSC 10A6 / LMG 26770 / FZB42) (Bacillus amyloliquefaciens subsp. plantarum): proS, Proline--tRNA ligase (A7Z4S8; by sequence model)
- Bacteroides fragilis (strain ATCC 25285 / DSM 2151 / CCUG 4856 / JCM 11019 / LMG 10263 / NCTC 9343 / Onslow / VPI 2553 / EN-2): proS, Proline--tRNA ligase (Q5LCF0; by sequence model)
- Bacteroides fragilis (strain YCH46): proS, Proline--tRNA ligase (Q64TJ6; by sequence model)
- Bacteroides thetaiotaomicron (strain ATCC 29148 / DSM 2079 / JCM 5827 / CCUG 10774 / NCTC 10582 / VPI-5482 / E50): proS, Proline--tRNA ligase (Q8A988; by sequence model)
- Bartonella bacilliformis (strain ATCC 35685 / KC583 / Herrer 020/F12,63): proS, Proline--tRNA ligase (A1USY3; by sequence model)
- Bartonella henselae (strain ATCC 49882 / DSM 28221 / CCUG 30454 / Houston 1) (Rochalimaea henselae): proS, Proline--tRNA ligase (Q6G3A4; by sequence model)
- Bartonella quintana (strain Toulouse) (Rochalimaea quintana): proS, Proline--tRNA ligase (Q6FZX5; by sequence model)
- Bartonella tribocorum (strain DSM 28219 / CCUG 45778 / CIP 105476 / IBS 506): proS, Proline--tRNA ligase (A9IUL1; by sequence model)
- Baumannia cicadellinicola subsp. Homalodisca coagulata: proS, Proline--tRNA ligase (Q1LSM8; by sequence model)
- Bdellovibrio bacteriovorus (strain ATCC 15356 / DSM 50701 / NCIMB 9529 / HD100): proS, Proline--tRNA ligase (Q6MIW2; by sequence model)
- Beijerinckia indica subsp. indica (strain ATCC 9039 / DSM 1715 / NCIMB 8712): proS, Proline--tRNA ligase (B2IDI9; by sequence model)
- Bifidobacterium adolescentis (strain ATCC 15703 / DSM 20083 / NCTC 11814 / E194a): proS, Proline--tRNA ligase (A1A0K4; by sequence model)
- Bifidobacterium animalis subsp. lactis (strain AD011): proS, Proline--tRNA ligase (B8DTM3; by sequence model)
- Bifidobacterium longum (strain NCC 2705): proS, Proline--tRNA ligase (Q8G3N0; by sequence model)
- Blochmanniella floridana: proS, Proline--tRNA ligase (Q7VRC8; by sequence model)
- Blochmanniella pennsylvanica (strain BPEN): proS, Proline--tRNA ligase (Q493B4; by sequence model)
- Bordetella avium (strain 197N): proS, Proline--tRNA ligase (Q2KVA0; by sequence model)
- Bordetella bronchiseptica (strain ATCC BAA-588 / NCTC 13252 / RB50) (Alcaligenes bronchisepticus): proS, Proline--tRNA ligase (Q7WFN9; by sequence model)
- Bordetella parapertussis (strain 12822 / ATCC BAA-587 / NCTC 13253): proS, Proline--tRNA ligase (Q7W481; by sequence model)
- Bordetella pertussis (strain Tohama I / ATCC BAA-589 / NCTC 13251): proS, Proline--tRNA ligase (Q7VTZ8; by sequence model)
- Bordetella petrii (strain ATCC BAA-461 / DSM 12804 / CCUG 43448 / CIP 107267 / Se-1111R): proS, Proline--tRNA ligase (A9I4I5; by sequence model)
- Borrelia garinii subsp. bavariensis (strain ATCC BAA-2496 / DSM 23469 / PBi) (Borreliella bavariensis): proS, Proline--tRNA ligase (Q661L6; by sequence model)
- Borreliella afzelii (strain PKo) (Borrelia afzelii): proS, Proline--tRNA ligase (Q0SNA5; by sequence model)
- Borreliella burgdorferi (strain ATCC 35210 / DSM 4680 / CIP 102532 / B31) (Borrelia burgdorferi): proS, Proline--tRNA ligase (O51363)
- Borreliella burgdorferi (strain ZS7) (Borrelia burgdorferi): proS, Proline--tRNA ligase (B7J1X2; by sequence model)
- Brachyspira hyodysenteriae (strain ATCC 49526 / WA1): proS, Proline--tRNA ligase (C0QY98; by sequence model)
- Bradyrhizobium diazoefficiens (strain JCM 10833 / BCRC 13528 / IAM 13628 / NBRC 14792 / USDA 110): proS, Proline--tRNA ligase (Q89KM8; by sequence model)
- Bradyrhizobium sp. (strain BTAi1 / ATCC BAA-1182): proS, Proline--tRNA ligase (A5EK68; by sequence model)
- Bradyrhizobium sp. (strain ORS 278): proS, Proline--tRNA ligase (A4YVI0; by sequence model)
- Brevibacillus brevis (strain 47 / JCM 6285 / NBRC 100599): proS, Proline--tRNA ligase (C0ZF57; by sequence model)
- Brucella abortus (strain 2308): proS, Proline--tRNA ligase (Q2YNE3; by sequence model)
- Brucella abortus (strain S19): proS, Proline--tRNA ligase (B2S561; by sequence model)
- Brucella abortus biovar 1 (strain 9-941): proS, Proline--tRNA ligase (Q57DT1; by sequence model)
- Brucella anthropi (strain ATCC 49188 / DSM 6882 / CCUG 24695 / JCM 21032 / LMG 3331 / NBRC 15819 / NCTC 12168 / Alc 37) (Ochrobactrum anthropi): proS, Proline--tRNA ligase (A6X1L5; by sequence model)
- Brucella canis (strain ATCC 23365 / NCTC 10854 / RM-666): proS, Proline--tRNA ligase (A9MAJ9; by sequence model)
- Brucella melitensis biotype 1 (strain ATCC 23456 / CCUG 17765 / NCTC 10094 / 16M): proS, Proline--tRNA ligase (Q8YGL8; by sequence model)
- Brucella melitensis biotype 2 (strain ATCC 23457): proS, Proline--tRNA ligase (C0RIF7; by sequence model)
- Brucella ovis (strain ATCC 25840 / 63/290 / NCTC 10512): proS, Proline--tRNA ligase (A5VQ02; by sequence model)
- Brucella suis (strain ATCC 23445 / NCTC 10510): proS, Proline--tRNA ligase (B0CLE9; by sequence model)
- Brucella suis biovar 1 (strain 1330): proS, Proline--tRNA ligase (Q8G197; by sequence model)
- Buchnera aphidicola subsp. Acyrthosiphon pisum (strain 5A): proS, Proline--tRNA ligase (B8D937; by sequence model)
- Buchnera aphidicola subsp. Acyrthosiphon pisum (strain APS) (Acyrthosiphon pisum symbiotic bacterium): proS, Proline--tRNA ligase (P57333; by sequence model)
- Buchnera aphidicola subsp. Acyrthosiphon pisum (strain Tuc7): proS, Proline--tRNA ligase (B8D7E1; by sequence model)
- Buchnera aphidicola subsp. Baizongia pistaciae (strain Bp): proS, Proline--tRNA ligase (Q89AN7; by sequence model)
- Buchnera aphidicola subsp. Schizaphis graminum (strain Sg): proS, Proline--tRNA ligase (Q8K9S2; by sequence model)
- Burkholderia ambifaria (strain ATCC BAA-244 / DSM 16087 / CCUG 44356 / LMG 19182 / AMMD) (Burkholderia cepacia (strain AMMD)): proS, Proline--tRNA ligase (Q0BIH4; by sequence model)
- Burkholderia ambifaria (strain MC40-6): proS, Proline--tRNA ligase (B1YSV1; by sequence model)
- Burkholderia cenocepacia (strain ATCC BAA-245 / DSM 16553 / LMG 16656 / NCTC 13227 / J2315 / CF5610) (Burkholderia cepacia (strain J2315)): proS, Proline--tRNA ligase (B4E5W6; by sequence model)
- Burkholderia cenocepacia (strain HI2424): proS, Proline--tRNA ligase (A0K4B4; by sequence model)
- Burkholderia lata (strain ATCC 17760 / DSM 23089 / LMG 22485 / NCIMB 9086 / R18194 / 383): proS, Proline--tRNA ligase (Q39JU3; by sequence model)
- Burkholderia mallei (strain ATCC 23344): proS, Proline--tRNA ligase (Q62GV8; by sequence model)
- Burkholderia mallei (strain NCTC 10229): proS, Proline--tRNA ligase (A2S5R3; by sequence model)
- Burkholderia mallei (strain NCTC 10247): proS, Proline--tRNA ligase (A3MR95; by sequence model)
- Burkholderia mallei (strain SAVP1): proS, Proline--tRNA ligase (A1V0N6; by sequence model)
- Burkholderia multivorans (strain ATCC 17616 / 249): proS, Proline--tRNA ligase (A9AI56; by sequence model)
- Burkholderia orbicola (strain AU 1054): proS, Proline--tRNA ligase (Q1BZD6; by sequence model)
- Burkholderia orbicola (strain MC0-3): proS, Proline--tRNA ligase (B1JVA5; by sequence model)
- Burkholderia pseudomallei (strain 1106a): proS, Proline--tRNA ligase (A3NZI6; by sequence model)
- Burkholderia pseudomallei (strain 1710b): proS, Proline--tRNA ligase (Q3JNG4; by sequence model)
- Burkholderia pseudomallei (strain 668): proS, Proline--tRNA ligase (A3NDS2; by sequence model)
- Burkholderia pseudomallei (strain K96243): proS, Proline--tRNA ligase (Q63QM5; by sequence model)
- Burkholderia thailandensis (strain ATCC 700388 / DSM 13276 / CCUG 48851 / CIP 106301 / E264): proS, Proline--tRNA ligase (Q2SZF6; by sequence model)
- Burkholderia vietnamiensis (strain G4 / LMG 22486) (Burkholderia cepacia (strain R1808)): proS, Proline--tRNA ligase (A4JBC2; by sequence model)
- Caldanaerobacter subterraneus subsp. tengcongensis (strain DSM 15242 / JCM 11007 / NBRC 100824 / MB4) (Thermoanaerobacter tengcongensis): proS, Proline--tRNA ligase (Q8R7S9; by sequence model)
- Caldicellulosiruptor bescii (strain ATCC BAA-1888 / DSM 6725 / KCTC 15123 / Z-1320) (Anaerocellum thermophilum): proS, Proline--tRNA ligase (B9MPD7; by sequence model)
- Caldicellulosiruptor saccharolyticus (strain ATCC 43494 / DSM 8903 / Tp8T 6331): proS, Proline--tRNA ligase (A4XHN7; by sequence model)
- Caldivirga maquilingensis (strain ATCC 700844 / DSM 13496 / JCM 10307 / IC-167): proS, Proline--tRNA ligase (A8MC04; by sequence model)
- Campylobacter concisus (strain 13826): proS, Proline--tRNA ligase (A7ZD35; by sequence model)
- Campylobacter curvus (strain 525.92): proS, Proline--tRNA ligase (A7GYU6; by sequence model)
- Campylobacter fetus subsp. fetus (strain 82-40): proS, Proline--tRNA ligase (A0RNT1; by sequence model)
- Campylobacter hominis (strain ATCC BAA-381 / DSM 21671 / CCUG 45161 / LMG 19568 / NCTC 13146 / CH001A): proS, Proline--tRNA ligase (A7I1R8; by sequence model)
- Campylobacter jejuni (strain RM1221): proS, Proline--tRNA ligase (Q5HVM3; by sequence model)
- Campylobacter jejuni subsp. doylei (strain ATCC BAA-1458 / RM4099 / 269.97): proS, Proline--tRNA ligase (A7H4J9; by sequence model)
- Campylobacter jejuni subsp. jejuni serotype O:2 (strain ATCC 700819 / NCTC 11168): proS, Proline--tRNA ligase (Q9PHX1; by sequence model)
- Campylobacter jejuni subsp. jejuni serotype O:23/36 (strain 81-176): proS, Proline--tRNA ligase (A1VYQ2; by sequence model)
- Campylobacter jejuni subsp. jejuni serotype O:6 (strain 81116 / NCTC 11828): proS, Proline--tRNA ligase (A8FKW6; by sequence model)
- Campylobacter lari (strain RM2100 / D67 / ATCC BAA-1060): proS, Proline--tRNA ligase (B9KGB1; by sequence model)
- Candida albicans (Yeast): PRS, Proline--tRNA ligase, cytoplasmic (P78600)
- Carboxydothermus hydrogenoformans (strain ATCC BAA-161 / DSM 6008 / Z-2901): proS, Proline--tRNA ligase (Q3AB89; by sequence model)
- Caulobacter sp. (strain K31): proS, Proline--tRNA ligase (B0SZ28; by sequence model)
- Caulobacter vibrioides (strain ATCC 19089 / CIP 103742 / CB 15) (Caulobacter crescentus): proS, Proline--tRNA ligase (Q9A6Z5; by sequence model)
- Caulobacter vibrioides (strain NA1000 / CB15N) (Caulobacter crescentus): proS, Proline--tRNA ligase (B8GWT1; by sequence model)
- Cenarchaeum symbiosum (strain A): proS, Proline--tRNA ligase (A0RUI8; by sequence model)
- Cereibacter sphaeroides (strain ATCC 17023 / DSM 158 / JCM 6121 / CCUG 31486 / LMG 2827 / NBRC 12203 / NCIMB 8253 / ATH 2.4.1.) (Rhodobacter sphaeroides): proS, Proline--tRNA ligase (Q3IZS9; by sequence model)
- Cereibacter sphaeroides (strain ATCC 17025 / ATH 2.4.3) (Rhodobacter sphaeroides): proS, Proline--tRNA ligase (A4WPJ3; by sequence model)
- Cereibacter sphaeroides (strain ATCC 17029 / ATH 2.4.9) (Rhodobacter sphaeroides): proS, Proline--tRNA ligase (A3PMH0; by sequence model)
- Cereibacter sphaeroides (strain KD131 / KCTC 12085) (Rhodobacter sphaeroides): proS, Proline--tRNA ligase (B9KLX3; by sequence model)
- Chelativorans sp. (strain BNC1): proS, Proline--tRNA ligase (Q11JI8; by sequence model)
- Chlamydia abortus (strain DSM 27085 / S26/3) (Chlamydophila abortus): proS, Proline--tRNA ligase (Q5L6M5; by sequence model)
- Chlamydia caviae (strain ATCC VR-813 / DSM 19441 / 03DC25 / GPIC) (Chlamydophila caviae): proS, Proline--tRNA ligase (Q824A9; by sequence model)
- Chlamydia felis (strain Fe/C-56) (Chlamydophila felis): proS, Proline--tRNA ligase (Q253K4; by sequence model)
- Chlamydia muridarum (strain MoPn / Nigg): proS, Proline--tRNA ligase (Q9PK01; by sequence model)
- Chlamydia pneumoniae (Chlamydophila pneumoniae): proS, Proline--tRNA ligase (Q9Z851; by sequence model)
- Chlamydia trachomatis serovar A (strain ATCC VR-571B / DSM 19440 / HAR-13): proS, Proline--tRNA ligase (Q3KLW0; by sequence model)
- Chlamydia trachomatis serovar D (strain ATCC VR-885 / DSM 19411 / UW-3/Cx): proS, Proline--tRNA ligase (P36431; by sequence model)
- Chlamydia trachomatis serovar L2 (strain ATCC VR-902B / DSM 19102 / 434/Bu): proS, Proline--tRNA ligase (B0B7W3; by sequence model)
- Chlamydia trachomatis serovar L2b (strain UCH-1/proctitis): proS, Proline--tRNA ligase (B0BC28; by sequence model)
- Chlorobaculum parvum (strain DSM 263 / NCIMB 8327) (Chlorobium vibrioforme subsp. thiosulfatophilum): proS, Proline--tRNA ligase (B3QPX3; by sequence model)
- Chlorobaculum tepidum (strain ATCC 49652 / DSM 12025 / NBRC 103806 / TLS) (Chlorobium tepidum): proS, Proline--tRNA ligase (Q8KCD1; by sequence model)
- Chlorobium chlorochromatii (strain CaD3): proS, Proline--tRNA ligase (Q3ASP3; by sequence model)
- Chlorobium limicola (strain DSM 245 / NBRC 103803 / 6330): proS, Proline--tRNA ligase (B3EE36; by sequence model)
- Chlorobium luteolum (strain DSM 273 / BCRC 81028 / 2530) (Pelodictyon luteolum): proS, Proline--tRNA ligase (Q3B2T0; by sequence model)
- Chlorobium phaeobacteroides (strain BS1): proS, Proline--tRNA ligase (B3EP23; by sequence model)
- Chlorobium phaeobacteroides (strain DSM 266 / SMG 266 / 2430): proS, Proline--tRNA ligase (A1BHL6; by sequence model)
- Chlorobium phaeovibrioides (strain DSM 265 / 1930) (Prosthecochloris vibrioformis (strain DSM 265)): proS, Proline--tRNA ligase (A4SFS0; by sequence model)
- Chloroflexus aggregans (strain MD-66 / DSM 9485): proS, Proline--tRNA ligase (B8G3V5; by sequence model)
- Chloroflexus aurantiacus (strain ATCC 29364 / DSM 637 / Y-400-fl): proS, Proline--tRNA ligase (B9LC55; by sequence model)
- Chloroflexus aurantiacus (strain ATCC 29366 / DSM 635 / J-10-fl): proS, Proline--tRNA ligase (A9W9Q2; by sequence model)
- Chloroherpeton thalassium (strain ATCC 35110 / GB-78): proS, Proline--tRNA ligase (B3QYP1; by sequence model)
- Christiangramia forsetii (strain DSM 17595 / CGMCC 1.15422 / KT0803) (Gramella forsetii): proS, Proline--tRNA ligase (A0M4Z3; by sequence model)
- Chromobacterium violaceum (strain ATCC 12472 / DSM 30191 / JCM 1249 / CCUG 213 / NBRC 12614 / NCIMB 9131 / NCTC 9757 / MK): proS, Proline--tRNA ligase (Q7P0J3; by sequence model)
- Chromohalobacter israelensis (strain ATCC BAA-138 / DSM 3043 / CIP 106854 / NCIMB 13768 / 1H11) (Chromohalobacter salexigens): proS, Proline--tRNA ligase (Q1QVL8; by sequence model)
- Citrifermentans bemidjiense (strain ATCC BAA-1014 / DSM 16622 / JCM 12645 / Bem) (Geobacter bemidjiensis): proS, Proline--tRNA ligase (B5EIT9; by sequence model)
- Citrobacter koseri (strain ATCC BAA-895 / CDC 4225-83 / SGSC4696): proS, Proline--tRNA ligase (A8AL94; by sequence model)
- Clavibacter michiganensis subsp. michiganensis (strain NCPPB 382): proS, Proline--tRNA ligase (A5CSZ7; by sequence model)
- Clavibacter sepedonicus (Clavibacter michiganensis subsp. sepedonicus): proS, Proline--tRNA ligase (B0RDZ1; by sequence model)
- Clostridioides difficile (strain 630) (Peptoclostridium difficile): proS1, Proline--tRNA ligase 1 (Q18CD2; by sequence model); proS2, Proline--tRNA ligase 2 (Q18CD7; by sequence model)
- Clostridium acetobutylicum (strain ATCC 824 / DSM 792 / JCM 1419 / IAM 19013 / LMG 5710 / NBRC 13948 / NRRL B-527 / VKM B-1787 / 2291 / W): proS, Proline--tRNA ligase (Q97ED5; by sequence model)
- Clostridium beijerinckii (strain ATCC 51743 / NCIMB 8052) (Clostridium acetobutylicum): proS, Proline--tRNA ligase (A6LPP0; by sequence model)
- Clostridium botulinum (strain 657 / Type Ba4): proS, Proline--tRNA ligase (C3KUV8; by sequence model)
- Clostridium botulinum (strain ATCC 19397 / Type A): proS, Proline--tRNA ligase (A7FYU0; by sequence model)
- Clostridium botulinum (strain Alaska E43 / Type E3): proS, Proline--tRNA ligase (B2UY89; by sequence model)
- Clostridium botulinum (strain Eklund 17B / Type B): proS, Proline--tRNA ligase (B2TIF5; by sequence model)
- Clostridium botulinum (strain Hall / ATCC 3502 / NCTC 13319 / Type A): proS, Proline--tRNA ligase (A5I768; by sequence model)
- Clostridium botulinum (strain Kyoto / Type A2): proS, Proline--tRNA ligase (C1FM10; by sequence model)
- Clostridium botulinum (strain Langeland / NCTC 10281 / Type F): proS, Proline--tRNA ligase (A7GIT0; by sequence model)
- Clostridium botulinum (strain Loch Maree / Type A3): proS, Proline--tRNA ligase (B1L224; by sequence model)
- Clostridium botulinum (strain Okra / Type B1): proS, Proline--tRNA ligase (B1IFI2; by sequence model)
- Clostridium novyi (strain NT): proS, Proline--tRNA ligase (A0Q2I3; by sequence model)
- Clostridium perfringens (strain 13 / Type A): proS, Proline--tRNA ligase (Q8XHQ4; by sequence model)
- Clostridium perfringens (strain ATCC 13124 / DSM 756 / JCM 1290 / NCIMB 6125 / NCTC 8237 / Type A): proS, Proline--tRNA ligase (Q0TMM3; by sequence model)
- Clostridium perfringens (strain SM101 / Type A): proS, Proline--tRNA ligase (Q0SQC0; by sequence model)
- Clostridium tetani (strain Massachusetts / E88): proS, Proline--tRNA ligase (Q890M2; by sequence model)
- Colwellia psychrerythraea (strain 34H / ATCC BAA-681) (Vibrio psychroerythus): proS, Proline--tRNA ligase (Q47Z50; by sequence model)
- Coprothermobacter proteolyticus (strain ATCC 35245 / DSM 5265 / OCM 4 / BT): proS, Proline--tRNA ligase (B5Y8J7; by sequence model)
- Corynebacterium aurimucosum (strain ATCC 700975 / DSM 44827 / CIP 107346 / CN-1) (Corynebacterium nigricans): proS, Proline--tRNA ligase (C3PH25; by sequence model)
- Corynebacterium diphtheriae (strain ATCC 700971 / NCTC 13129 / Biotype gravis): proS, Proline--tRNA ligase (Q6NGM7; by sequence model)
- Corynebacterium efficiens (strain DSM 44549 / YS-314 / AJ 12310 / JCM 11189 / NBRC 100395): proS, Proline--tRNA ligase (Q8FP97; by sequence model)
- Corynebacterium glutamicum (strain ATCC 13032 / DSM 20300 / JCM 1318 / BCRC 11384 / CCUG 27702 / LMG 3730 / NBRC 12168 / NCIMB 10025 / NRRL B-2784 / 534): proS, Proline--tRNA ligase (Q8NP31; by sequence model)
- Corynebacterium glutamicum (strain R): proS, Proline--tRNA ligase (A4QF01; by sequence model)
- Corynebacterium jeikeium (strain K411): proS, Proline--tRNA ligase (Q4JV46; by sequence model)
- Corynebacterium urealyticum (strain ATCC 43042 / DSM 7109): proS, Proline--tRNA ligase (B1VGB6; by sequence model)
- Coxiella burnetii (strain Dugway 5J108-111): proS, Proline--tRNA ligase (A9KGU5; by sequence model)
- Coxiella burnetii (strain RSA 331 / Henzerling II): proS, Proline--tRNA ligase (A9N9Z2; by sequence model)
- Coxiella burnetii (strain RSA 493 / Nine Mile phase I): proS, Proline--tRNA ligase (Q83F67; by sequence model)
- Cricetulus griseus (Chinese hamster) (Cricetulus barabensis griseus): EPRS1, Bifunctional glutamate/proline--tRNA ligase (Q7SIA2; physiological direction left-to-right; by similarity)
- Cronobacter sakazakii (strain ATCC BAA-894) (Enterobacter sakazakii): proS, Proline--tRNA ligase (A7MI22; by sequence model)
- Cupriavidus metallidurans (strain ATCC 43123 / DSM 2839 / NBRC 102507 / CH34) (Ralstonia metallidurans): proS, Proline--tRNA ligase (Q1LIQ4; by sequence model)
- Cupriavidus necator (strain ATCC 17699 / DSM 428 / KCTC 22496 / NCIMB 10442 / H16 / Stanier 337) (Ralstonia eutropha): proS, Proline--tRNA ligase (Q0K6Q0; by sequence model)
- Cupriavidus pinatubonensis (strain JMP 134 / LMG 1197) (Cupriavidus necator (strain JMP 134)): proS, Proline--tRNA ligase (Q46X21; by sequence model)
- Cupriavidus taiwanensis (strain DSM 17343 / BCRC 17206 / CCUG 44338 / CIP 107171 / LMG 19424 / R1) (Ralstonia taiwanensis (strain LMG 19424)): proS, Proline--tRNA ligase (B3R894; by sequence model)
- Cutibacterium acnes (strain DSM 16379 / KPA171202) (Propionibacterium acnes): proS, Proline--tRNA ligase (Q6A7L9; by sequence model)
- Cyanothece sp. (strain PCC 7425 / ATCC 29141): proS, Proline--tRNA ligase (B8HNJ7; by sequence model)
- Cytophaga hutchinsonii (strain ATCC 33406 / DSM 1761 / CIP 103989 / NBRC 15051 / NCIMB 9469 / D465): proS, Proline--tRNA ligase (Q11Q45; by sequence model)
- Dechloromonas aromatica (strain RCB): proS, Proline--tRNA ligase (Q47ID0; by sequence model)
- Dehalococcoides mccartyi (strain ATCC BAA-2100 / JCM 16839 / KCTC 5957 / BAV1): proS, Proline--tRNA ligase (A5FS84; by sequence model)
- Dehalococcoides mccartyi (strain ATCC BAA-2266 / KCTC 15142 / 195) (Dehalococcoides ethenogenes (strain 195)): proS, Proline--tRNA ligase (Q3Z9I5; by sequence model)
- Dehalococcoides mccartyi (strain CBDB1): proS, Proline--tRNA ligase (Q3ZZD0; by sequence model)
- Deinococcus geothermalis (strain DSM 11300 / CIP 105573 / AG-3a): proS, Proline--tRNA ligase (Q1J0W2; by sequence model)
- Deinococcus radiodurans (strain ATCC 13939 / DSM 20539 / JCM 16871 / CCUG 27074 / LMG 4051 / NBRC 15346 / NCIMB 9279 / VKM B-1422 / R1): proS, Proline--tRNA ligase (Q9RUW4)
- Delftia acidovorans (strain DSM 14801 / SPH-1): proS, Proline--tRNA ligase (A9BP65; by sequence model)
- Desulfitobacterium hafniense (strain DSM 10664 / DCB-2): proS, Proline--tRNA ligase (B8FR28; by sequence model)
- Desulfitobacterium hafniense (strain Y51): proS, Proline--tRNA ligase (Q24UG7; by sequence model)
- Desulforamulus reducens (strain ATCC BAA-1160 / DSM 100696 / MI-1) (Desulfotomaculum reducens): proS, Proline--tRNA ligase (A4J5Y2; by sequence model)
- Desulforudis audaxviator (strain MP104C): proS, Proline--tRNA ligase (B1I2J1; by sequence model)
- Desulfotalea psychrophila (strain LSv54 / DSM 12343): proS, Proline--tRNA ligase (Q6AP31; by sequence model)
- Desulfovibrio desulfuricans (strain ATCC 27774 / DSM 6949 / MB): proS, Proline--tRNA ligase (B8IZD1; by sequence model)
- Dichelobacter nodosus (strain VCS1703A): proS, Proline--tRNA ligase (A5EXK9; by sequence model)
- Dinoroseobacter shibae (strain DSM 16493 / NCIMB 14021 / DFL 12): proS, Proline--tRNA ligase (A8LQU6; by sequence model)
- Ectopseudomonas mendocina (strain ymp) (Pseudomonas mendocina): proS, Proline--tRNA ligase (A4XRQ7; by sequence model)
- Edwardsiella ictaluri (strain 93-146): proS, Proline--tRNA ligase (C5B780; by sequence model)
- Ehrlichia canis (strain Jake): proS, Proline--tRNA ligase (Q3YSD4; by sequence model)
- Ehrlichia chaffeensis (strain ATCC CRL-10679 / Arkansas): proS, Proline--tRNA ligase (Q2GG92; by sequence model)
- Ehrlichia ruminantium (strain Gardel): proS, Proline--tRNA ligase (Q5FHL5; by sequence model)
- Ehrlichia ruminantium (strain Welgevonden): proS, Proline--tRNA ligase (Q5HBI6; by sequence model)
- Ehrlichia sennetsu (strain ATCC VR-367 / Miyayama) (Neorickettsia sennetsu): proS, Proline--tRNA ligase (Q2GE40; by sequence model)
- Elusimicrobium minutum (strain Pei191): proS, Proline--tRNA ligase (B2KCB2; by sequence model)
- Encephalitozoon cuniculi (strain GB-M1) (Microsporidian parasite): ECU02_1360, Proline--tRNA ligase (Q8SSD7)
- Endomicrobium trichonymphae: proS, Proline--tRNA ligase (B1H063; by sequence model)
- Enterobacter sp. (strain 638): proS, Proline--tRNA ligase (A4W6T9; by sequence model)
- Enterococcus faecalis (strain ATCC 700802 / V583): proS, Proline--tRNA ligase (Q831W7; by sequence model)
- Erwinia tasmaniensis (strain DSM 17950 / CFBP 7177 / CIP 109463 / NCPPB 4357 / Et1/99): proS, Proline--tRNA ligase (B2VDZ9; by sequence model)
- Erythrobacter litoralis (strain HTCC2594): proS, Proline--tRNA ligase (Q2NAH8; by sequence model)
- Escherichia coli (strain 55989 / EAEC): proS, Proline--tRNA ligase (B7LHA4; by sequence model)
- Escherichia coli (strain ATCC 8739 / DSM 1576 / NBRC 3972 / NCIMB 8545 / WDCM 00012 / Crooks): proS, Proline--tRNA ligase (B1IQE6; by sequence model)
- Escherichia coli (strain K12 / DH10B): proS, Proline--tRNA ligase (B1XD64; by sequence model)
